Ethanolamine degradation in Listeria innocua serovar 6a (strain ATCC BAA-680 / CLIP 11262)

Class: Amine and polyamine degradation

Member: Ethanolamine ammonia-lyase small subunit, gene eutC (lin1140), UniProt Q92CN1, EC 4.3.1.7
  ethanolamine = acetaldehyde + NH4(+) [RHEA:15313]
  Cofactors: adenosylcob(III)alamin
  Location: Bacterial microcompartment
  Function: Catalyzes the deamination of various vicinal amino-alcohols to oxo compounds. Allows this organism to utilize ethanolamine as the sole source of nitrogen and carbon in the presence of external vitamin B12.
  Evidence for the pathway: by sequence model
